3beta-Hydroxy-5alpha-pregnan-20-one acetate
KEGG compound C15417
Also called: 3beta-Acetoxy-5alpha-pregnan-20-one

Properties
Formula: C23H36O3
Exact mass: 360.2664
Mol weight: 360.53

Cross-references
PubChem: 17396414
ChEBI: 79918
NIKKAJI: J144.135C
